Reaction catalysed:
- (2S,6S)-2,6-diaminopimelate = meso-2,6-diaminopimelate
Rhea reactions: (2S,6S)-2,6-diaminopimelate = meso-2,6-diaminopimelate (RHEA:15393)
Pathways recorded on its proteins:
- Amino-acid biosynthesis; L-lysine biosynthesis via DAP pathway; DL-2,6-diaminopimelate from LL-2,6-diaminopimelate (423)

Swiss-Prot proteins (423 in 422 organisms):
- Acaryochloris marina (strain MBIC 11017): dapF (B0C312)
- Acetivibrio thermocellus (strain ATCC 27405 / DSM 1237 / JCM 9322 / NBRC 103400 / NCIMB 10682 / NRRL B-4536 / VPI 7372) (Clostridium thermocellum): dapF (A3DK16)
- Acidiphilium cryptum (strain JF-5): dapF (A5G1F7)
- Acidothermus cellulolyticus (strain ATCC 43068 / DSM 8971 / 11B): dapF (A0LUZ5)
- Acidovorax ebreus (strain TPSY) (Diaphorobacter sp. (strain TPSY)): dapF (B9MFT0)
- Acinetobacter baumannii (strain AB0057): dapF (B7I5Y5)
- Acinetobacter baumannii (strain AB307-0294): dapF (B7GY71)
- Acinetobacter baumannii (strain ACICU): dapF (B2HX82)
- Acinetobacter baumannii (strain ATCC 17978 / DSM 105126 / CIP 53.77 / LMG 1025 / NCDC KC755 / 5377): dapF (A3M804)
- Acinetobacter baumannii (strain AYE): dapF (B0VDN4)
- Acinetobacter baumannii (strain SDF): dapF (B0VT30)
- Acinetobacter baylyi (strain ATCC 33305 / BD413 / ADP1): dapF (Q6F950)
- Actinobacillus pleuropneumoniae serotype 3 (strain JL03): dapF (B0BRC5)
- Actinobacillus pleuropneumoniae serotype 5b (strain L20): dapF (A3N2H9)
- Actinobacillus pleuropneumoniae serotype 7 (strain AP76): dapF (B3GYL3)
- Actinobacillus succinogenes (strain ATCC 55618 / DSM 22257 / CCUG 43843 / 130Z): dapF (A6VQR8)
- Aeromonas hydrophila subsp. hydrophila (strain ATCC 7966 / DSM 30187 / BCRC 13018 / CCUG 14551 / JCM 1027 / KCTC 2358 / NCIMB 9240 / NCTC 8049): dapF (A0KFI1)
- Aeromonas salmonicida (strain A449): dapF (A4SRW9)
- Afipia carboxidovorans (strain ATCC 49405 / DSM 1227 / KCTC 32145 / OM5) (Oligotropha carboxidovorans): dapF (B6JAP3)
- Agathobacter rectalis (strain ATCC 33656 / DSM 3377 / JCM 17463 / KCTC 5835 / VPI 0990) (Eubacterium rectale): dapF (C4Z900)
- Agrobacterium fabrum (strain C58 / ATCC 33970) (Agrobacterium tumefaciens (strain C58)): dapF (Q8UC03)
- Albidiferax ferrireducens (strain ATCC BAA-621 / DSM 15236 / T118) (Rhodoferax ferrireducens): dapF (Q21SV0)
- Alcanivorax borkumensis (strain ATCC 700651 / DSM 11573 / NCIMB 13689 / SK2): dapF (Q0VM18)
- Aliivibrio fischeri (strain ATCC 700601 / ES114) (Vibrio fischeri): dapF (Q5E1W7)
- Aliivibrio salmonicida (strain LFI1238) (Vibrio salmonicida (strain LFI1238)): dapF (B6EP85)
- Alkalilimnicola ehrlichii (strain ATCC BAA-1101 / DSM 17681 / MLHE-1): dapF (Q0ACL9)
- Alkaliphilus metalliredigens (strain QYMF): dapF (A6TRX5)
- Alkaliphilus oremlandii (strain OhILAs) (Clostridium oremlandii (strain OhILAs)): dapF (A8MH77)
- Aquifex aeolicus (strain VF5): dapF (O67693)
- Arabidopsis thaliana (Mouse-ear cress): DAPF (Q9LFG2)
- Archaeoglobus fulgidus (strain ATCC 49558 / DSM 4304 / JCM 9628 / NBRC 100126 / VC-16): dapF (O29511)
- Aromatoleum aromaticum (strain DSM 19018 / LMG 30748 / EbN1) (Azoarcus sp. (strain EbN1)): dapF (Q5P2V2)
- Azoarcus olearius: dapF (A1K306)
- Azobacteroides pseudotrichonymphae genomovar. CFP2: dapF (B6YS11)
- Azotobacter vinelandii (strain DJ / ATCC BAA-1303): dapF (C1DJ56)
- Bacillus anthracis: dapF (Q81XR2)
- Bacillus anthracis (strain A0248): dapF (C3PDH0)
- Bacillus anthracis (strain CDC 684 / NRRL 3495): dapF (C3LC72)
- Bacillus cereus (strain 03BB102): dapF (C1EX98)
- Bacillus cereus (strain AH187): dapF (B7HUS8)
- Bacillus cereus (strain AH820): dapF (B7JDJ2)
- Bacillus cereus (strain ATCC 10987 / NRS 248): dapF (Q72YE7)
- Bacillus cereus (strain ATCC 14579 / DSM 31 / CCUG 7414 / JCM 2152 / NBRC 15305 / NCIMB 9373 / NCTC 2599 / NRRL B-3711): dapF (Q816D1)
- Bacillus cereus (strain B4264): dapF (B7HBI0)
- Bacillus cereus (strain G9842): dapF (B7IMV5)
- Bacillus cereus (strain ZK / E33L): dapF (Q632C7)
- Bacillus cytotoxicus (strain DSM 22905 / CIP 110041 / 391-98 / NVH 391-98): dapF (A7GUE1)
- Bacillus licheniformis (strain ATCC 14580 / DSM 13 / JCM 2505 / CCUG 7422 / NBRC 12200 / NCIMB 9375 / NCTC 10341 / NRRL NRS-1264 / Gibson 46): dapF (Q65FD6)
- Bacillus mycoides (strain KBAB4) (Bacillus weihenstephanensis): dapF (A9VN01)
- Bacillus pumilus (strain SAFR-032): dapF (A8FH15)
- Bacillus subtilis (strain 168): dapF (O32114)
- Bacillus thuringiensis (strain Al Hakam): dapF (A0RKC7)
- Bacillus thuringiensis subsp. konkukian (strain 97-27): dapF (Q6HBW8)
- Bacillus velezensis (strain DSM 23117 / BGSC 10A6 / LMG 26770 / FZB42) (Bacillus amyloliquefaciens subsp. plantarum): dapF (A7Z8D3)
- Bacteroides fragilis (strain YCH46): dapF (Q64SY7)
- Bacteroides thetaiotaomicron (strain ATCC 29148 / DSM 2079 / JCM 5827 / CCUG 10774 / NCTC 10582 / VPI-5482 / E50): dapF (Q8AAB7)
- Bartonella bacilliformis (strain ATCC 35685 / KC583 / Herrer 020/F12,63): dapF (A1UQV5)
- Bartonella henselae (strain ATCC 49882 / DSM 28221 / CCUG 30454 / Houston 1) (Rochalimaea henselae): dapF (Q6G1L7)
- Bartonella quintana (strain Toulouse) (Rochalimaea quintana): dapF (Q6FYC7)
- Bartonella tribocorum (strain DSM 28219 / CCUG 45778 / CIP 105476 / IBS 506): dapF (A9IZW1)
- Baumannia cicadellinicola subsp. Homalodisca coagulata: dapF (Q1LTX0)
- Beijerinckia indica subsp. indica (strain ATCC 9039 / DSM 1715 / NCIMB 8712): dapF (B2IEM1)
- Blochmanniella floridana: dapF (Q7VRM5)
- Blochmanniella pennsylvanica (strain BPEN): dapF (Q491Z7)
- Brachyspira hyodysenteriae (strain ATCC 49526 / WA1): dapF (C0QZX1)
- Bradyrhizobium diazoefficiens (strain JCM 10833 / BCRC 13528 / IAM 13628 / NBRC 14792 / USDA 110): dapF (Q89X45)
- Bradyrhizobium sp. (strain BTAi1 / ATCC BAA-1182): dapF (A5E915)
- Bradyrhizobium sp. (strain ORS 278): dapF (A4YKA5)
- Brucella abortus (strain 2308): dapF (Q2YLR4)
- Brucella abortus (strain S19): dapF (B2S885)
- Brucella abortus biovar 1 (strain 9-941): dapF (Q57AW6)
- Brucella anthropi (strain ATCC 49188 / DSM 6882 / CCUG 24695 / JCM 21032 / LMG 3331 / NBRC 15819 / NCTC 12168 / Alc 37) (Ochrobactrum anthropi): dapF (A6WXE4)
- Brucella canis (strain ATCC 23365 / NCTC 10854 / RM-666): dapF (A9M8R8)
- Brucella melitensis biotype 1 (strain ATCC 23456 / CCUG 17765 / NCTC 10094 / 16M): dapF (Q8YJF0)
- Brucella melitensis biotype 2 (strain ATCC 23457): dapF (C0RFH7)
- Brucella ovis (strain ATCC 25840 / 63/290 / NCTC 10512): dapF (A5VSQ7)
- Brucella suis (strain ATCC 23445 / NCTC 10510): dapF (B0CIT6)
- Brucella suis biovar 1 (strain 1330): dapF (Q8FYF0)
- Buchnera aphidicola subsp. Acyrthosiphon pisum (strain 5A): dapF (B8D8F1)
- Buchnera aphidicola subsp. Acyrthosiphon pisum (strain APS) (Acyrthosiphon pisum symbiotic bacterium): dapF (P57649)
- Buchnera aphidicola subsp. Acyrthosiphon pisum (strain Tuc7): dapF (B8D8A8)
- Buchnera aphidicola subsp. Baizongia pistaciae (strain Bp): dapF (P59582)
- Buchnera aphidicola subsp. Schizaphis graminum (strain Sg): dapF (Q8K901)
- Burkholderia ambifaria (strain ATCC BAA-244 / DSM 16087 / CCUG 44356 / LMG 19182 / AMMD) (Burkholderia cepacia (strain AMMD)): dapF (Q0BAY6)
- Burkholderia mallei (strain ATCC 23344): dapF (Q62EZ3)
- Burkholderia mallei (strain NCTC 10229): dapF (A2S862)
- Burkholderia mallei (strain NCTC 10247): dapF (A3MRQ6)
- Burkholderia mallei (strain SAVP1): dapF (A1V7L3)
- Burkholderia pseudomallei (strain 1106a): dapF (A3NQ71)
- Burkholderia pseudomallei (strain 668): dapF (A3N4H9)
- Burkholderia pseudomallei (strain K96243): dapF (Q63YH7)
- Burkholderia thailandensis (strain ATCC 700388 / DSM 13276 / CCUG 48851 / CIP 106301 / E264): dapF (Q2T269)
- Burkholderia vietnamiensis (strain G4 / LMG 22486) (Burkholderia cepacia (strain R1808)): dapF (A4JIQ6)
- Caldanaerobacter subterraneus subsp. tengcongensis (strain DSM 15242 / JCM 11007 / NBRC 100824 / MB4) (Thermoanaerobacter tengcongensis): dapF (Q8R9S4)
- Campylobacter jejuni (strain RM1221): dapF (Q5HSQ5)
- Campylobacter jejuni subsp. doylei (strain ATCC BAA-1458 / RM4099 / 269.97): dapF (A7H5P5)
- Campylobacter jejuni subsp. jejuni serotype O:2 (strain ATCC 700819 / NCTC 11168): dapF (Q9PMD8)
- Campylobacter jejuni subsp. jejuni serotype O:23/36 (strain 81-176): dapF (A1W1D0)
- Campylobacter jejuni subsp. jejuni serotype O:6 (strain 81116 / NCTC 11828): dapF (A8FNJ1)
- Campylobacter lari (strain RM2100 / D67 / ATCC BAA-1060): dapF (B9KED6)
- Carboxydothermus hydrogenoformans (strain ATCC BAA-161 / DSM 6008 / Z-2901): dapF (Q3AC09)
- Caulobacter sp. (strain K31): dapF (B0T542)
- Caulobacter vibrioides (strain ATCC 19089 / CIP 103742 / CB 15) (Caulobacter crescentus): dapF (Q9A280)
- Caulobacter vibrioides (strain NA1000 / CB15N) (Caulobacter crescentus): dapF (B8GVW2)
- Cellvibrio japonicus (strain Ueda107) (Pseudomonas fluorescens subsp. cellulosa): dapF (B3PEI8)
- Cereibacter sphaeroides (strain ATCC 17023 / DSM 158 / JCM 6121 / CCUG 31486 / LMG 2827 / NBRC 12203 / NCIMB 8253 / ATH 2.4.1.) (Rhodobacter sphaeroides): dapF (Q3IZB6)
- Chelativorans sp. (strain BNC1): dapF (Q11CW3)
- Chlamydia muridarum (strain MoPn / Nigg): dapF (Q9PJW2)
- Chlamydia pneumoniae (Chlamydophila pneumoniae): dapF (Q9Z833)
- Chlamydia trachomatis serovar A (strain ATCC VR-571B / DSM 19440 / HAR-13): dapF (Q3KLS0)
- Chlamydia trachomatis serovar D (strain ATCC VR-885 / DSM 19411 / UW-3/Cx): dapF (O84437)
- Chlamydia trachomatis serovar L2 (strain ATCC VR-902B / DSM 19102 / 434/Bu): dapF (B0B802)
- Chlamydia trachomatis serovar L2b (strain UCH-1/proctitis): dapF (B0BC67)
- Chlorobaculum tepidum (strain ATCC 49652 / DSM 12025 / NBRC 103806 / TLS) (Chlorobium tepidum): dapF (Q8KAX9)
- Chromobacterium violaceum (strain ATCC 12472 / DSM 30191 / JCM 1249 / CCUG 213 / NBRC 12614 / NCIMB 9131 / NCTC 9757 / MK): dapF (Q7NV18)
- Chromohalobacter israelensis (strain ATCC BAA-138 / DSM 3043 / CIP 106854 / NCIMB 13768 / 1H11) (Chromohalobacter salexigens): dapF (Q1QSV1)
- Clavibacter michiganensis subsp. michiganensis (strain NCPPB 382): dapF (A5CSL3)
- Clavibacter sepedonicus (Clavibacter michiganensis subsp. sepedonicus): dapF (B0RHB0)
- Clostridium acetobutylicum (strain ATCC 824 / DSM 792 / JCM 1419 / IAM 19013 / LMG 5710 / NBRC 13948 / NRRL B-527 / VKM B-1787 / 2291 / W): dapF (Q97FV2)
- Clostridium perfringens (strain 13 / Type A): dapF (Q46185)
- Colwellia psychrerythraea (strain 34H / ATCC BAA-681) (Vibrio psychroerythus): dapF (Q48AR8)
- Corynebacterium aurimucosum (strain ATCC 700975 / DSM 44827 / CIP 107346 / CN-1) (Corynebacterium nigricans): dapF (C3PGX6)
- Corynebacterium efficiens (strain DSM 44549 / YS-314 / AJ 12310 / JCM 11189 / NBRC 100395): dapF (Q8FPE1)
- Corynebacterium glutamicum (strain ATCC 13032 / DSM 20300 / JCM 1318 / BCRC 11384 / CCUG 27702 / LMG 3730 / NBRC 12168 / NCIMB 10025 / NRRL B-2784 / 534): dapF (Q8NP73)
- Corynebacterium glutamicum (strain R): dapF (A4QEV1)
- Coxiella burnetii (strain CbuG_Q212) (Coxiella burnetii (strain Q212)): dapF (B6J395)
- Coxiella burnetii (strain CbuK_Q154) (Coxiella burnetii (strain Q154)): dapF (B6J630)
- Coxiella burnetii (strain Dugway 5J108-111): dapF (A9KGY8)
- Coxiella burnetii (strain RSA 331 / Henzerling II): dapF (A9N9J6)
- Coxiella burnetii (strain RSA 493 / Nine Mile phase I): dapF (Q83AD4)
- Cronobacter sakazakii (strain ATCC BAA-894) (Enterobacter sakazakii): dapF (A7MQK2)
- Cupriavidus metallidurans (strain ATCC 43123 / DSM 2839 / NBRC 102507 / CH34) (Ralstonia metallidurans): dapF (Q1LS37)
- Cupriavidus necator (strain ATCC 17699 / DSM 428 / KCTC 22496 / NCIMB 10442 / H16 / Stanier 337) (Ralstonia eutropha): dapF (Q0KF42)
- Cupriavidus pinatubonensis (strain JMP 134 / LMG 1197) (Cupriavidus necator (strain JMP 134)): dapF (Q476V3)
- Cupriavidus taiwanensis (strain DSM 17343 / BCRC 17206 / CCUG 44338 / CIP 107171 / LMG 19424 / R1) (Ralstonia taiwanensis (strain LMG 19424)): dapF (B2AGE5)
- Cyanothece sp. (strain PCC 7425 / ATCC 29141): dapF (B8HU20)
- Dechloromonas aromatica (strain RCB): dapF (Q47JN0)
- Desulfitobacterium hafniense (strain DSM 10664 / DCB-2): dapF (B8FSD4)
- Desulforamulus reducens (strain ATCC BAA-1160 / DSM 100696 / MI-1) (Desulfotomaculum reducens): dapF (A4J568)
- Desulforapulum autotrophicum (strain ATCC 43914 / DSM 3382 / VKM B-1955 / HRM2) (Desulfobacterium autotrophicum): dapF (C0QAP3)
- Desulforudis audaxviator (strain MP104C): dapF (B1I545)
- Desulfovibrio desulfuricans (strain ATCC 27774 / DSM 6949 / MB): dapF (B8IZX7)
- Ectopseudomonas mendocina (strain ymp) (Pseudomonas mendocina): dapF (A4XNX4)
- Edwardsiella ictaluri (strain 93-146): dapF (C5BBD4)
- Elusimicrobium minutum (strain Pei191): dapF (B2KDH2)
- Enterobacter sp. (strain 638): dapF (A4WG08)
- Enterococcus faecalis (strain ATCC 700802 / V583): dapF (Q838I3)
- Erwinia tasmaniensis (strain DSM 17950 / CFBP 7177 / CIP 109463 / NCPPB 4357 / Et1/99): dapF (B2VI49)
- Erythrobacter litoralis (strain HTCC2594): dapF (Q2NBR6)
- Escherichia coli (strain 55989 / EAEC): dapF (B7L969)
- Escherichia coli (strain ATCC 8739 / DSM 1576 / NBRC 3972 / NCIMB 8545 / WDCM 00012 / Crooks): dapF (B1IW95)
- Escherichia coli (strain K12 / DH10B): dapF (B1XAH6)
- Escherichia coli (strain K12 / MC4100 / BW2952): dapF (C4ZZ73)
- Escherichia coli (strain K12): dapF (P0A6K1)
- Escherichia coli (strain SMS-3-5 / SECEC): dapF (B1LLY0)
- Escherichia coli O127:H6 (strain E2348/69 / EPEC): dapF (B7UNC6)
- Escherichia coli O139:H28 (strain E24377A / ETEC): dapF (A7ZU14)
- Escherichia coli O157:H7: dapF (P0A6K2)
- Escherichia coli O157:H7 (strain EC4115 / EHEC): dapF (B5YY56)
- Escherichia coli O17:K52:H18 (strain UMN026 / ExPEC): dapF (B7NFB1)
- Escherichia coli O45:K1 (strain S88 / ExPEC): dapF (B7MH73)
- Escherichia coli O6:H1 (strain CFT073 / ATCC 700928 / UPEC): dapF (Q8FBN6)
- Escherichia coli O6:K15:H31 (strain 536 / UPEC): dapF (Q0TAR6)
- Escherichia coli O7:K1 (strain IAI39 / ExPEC): dapF (B7NTD3)
- Escherichia coli O8 (strain IAI1): dapF (B7M611)
- Escherichia coli O81 (strain ED1a): dapF (B7MR29)
- Escherichia coli O9:H4 (strain HS): dapF (A8A6R7)
- Escherichia fergusonii (strain ATCC 35469 / DSM 13698 / CCUG 18766 / IAM 14443 / JCM 21226 / LMG 7866 / NBRC 102419 / NCTC 12128 / CDC 0568-73): dapF (B7LU47)
- Flavobacterium psychrophilum (strain ATCC 49511 / DSM 21280 / CIP 103535 / JIP02/86): dapF (A6GYX5)
- Gemmatimonas aurantiaca (strain DSM 14586 / JCM 11422 / NBRC 100505 / T-27): dapF (C1A8U3)
- Geobacillus kaustophilus (strain HTA426): dapF (Q5KVP4)
- Geobacillus sp. (strain WCH70): dapF (C5D729)
- Geobacillus thermodenitrificans (strain NG80-2): dapF (A4ISE8)
- Gillisella ampelina (strain ATCC BAA-846 / DSM 112012 / S4) (Agrobacterium vitis): dapF (B9JUB9)
- Glaesserella parasuis serovar 5 (strain SH0165) (Haemophilus parasuis): dapF (B8F878)
- Gloeothece citriformis (strain PCC 7424) (Cyanothece sp. (strain PCC 7424)): dapF (B7KH06)
- Gluconobacter oxydans (strain 621H) (Gluconobacter suboxydans): dapF (Q5FQZ4)
- Granulibacter bethesdensis (strain ATCC BAA-1260 / CGDNIH1): dapF (Q0BS04)
- Haemophilus ducreyi (strain 35000HP / ATCC 700724): dapF (Q7VPN0)
- Haemophilus influenzae (strain 86-028NP): dapF (Q4QME8)
- Haemophilus influenzae (strain ATCC 51907 / DSM 11121 / KW20 / Rd): dapF (P44859)
- Haemophilus influenzae (strain PittEE): dapF (A5UDX5)
- Haemophilus influenzae (strain PittGG): dapF (A5UHQ4)
- Hahella chejuensis (strain KCTC 2396): dapF (Q2SQ64)
- Halalkalibacterium halodurans (strain ATCC BAA-125 / DSM 18197 / FERM 7344 / JCM 9153 / C-125) (Bacillus halodurans): dapF (Q9K7F0)
- Halorhodospira halophila (strain DSM 244 / SL1) (Ectothiorhodospira halophila (strain DSM 244 / SL1)): dapF (A1WWB3)
- Halothermothrix orenii (strain H 168 / OCM 544 / DSM 9562): dapF (B8CX90)
- Helicobacter pylori (strain ATCC 700392 / 26695) (Campylobacter pylori): dapF (O25290)
- Helicobacter pylori (strain DSM 105292 / G27): dapF (B5Z6T7)
- Helicobacter pylori (strain HPAG1): dapF (Q1CTW0)
- Helicobacter pylori (strain J99 / ATCC 700824) (Campylobacter pylori J99): dapF (Q9ZLR5)
- Helicobacter pylori (strain P12): dapF (B6JLE8)
- Helicobacter pylori (strain Shi470): dapF (B2UTR2)
- Heliobacterium modesticaldum (strain ATCC 51547 / Ice1): dapF (B0TGR9)
- Herminiimonas arsenicoxydans: dapF (A4G980)
- Histophilus somni (strain 129Pt) (Haemophilus somnus): dapF (Q0I572)
- Histophilus somni (strain 2336) (Haemophilus somnus): dapF (B0UWU6)
- Hydrogenobaculum sp. (strain Y04AAS1): dapF (B4U9P0)
- Idiomarina loihiensis (strain ATCC BAA-735 / DSM 15497 / L2-TR): dapF (Q5QUS6)
- Lactiplantibacillus plantarum (strain ATCC BAA-793 / NCIMB 8826 / WCFS1) (Lactobacillus plantarum): dapF (Q88V90)
- Laribacter hongkongensis (strain HLHK9): dapF (C1D8Q0)
- Legionella pneumophila (strain Corby): dapF (A5IHM9)
- Legionella pneumophila (strain Lens): dapF (Q5WZH5)
- Legionella pneumophila (strain Paris): dapF (Q5X822)
- Legionella pneumophila subsp. pneumophila (strain Philadelphia 1 / ATCC 33152 / DSM 7513): dapF (Q5ZYK6)
- Leifsonia xyli subsp. xyli (strain CTCB07): dapF (Q6AE05)
- Leptospira biflexa serovar Patoc (strain Patoc 1 / Ames): dapF (B0SC36)
- Leptospira borgpetersenii serovar Hardjo-bovis (strain JB197): dapF (Q04W97)
- Leptospira borgpetersenii serovar Hardjo-bovis (strain L550): dapF (Q04X60)
- Leptospira interrogans serogroup Icterohaemorrhagiae serovar Lai (strain 56601): dapF (Q8F9V5)
- Leptospira interrogans serogroup Icterohaemorrhagiae serovar copenhageni (strain Fiocruz L1-130): dapF (Q72W63)
- Leptothrix cholodnii (strain ATCC 51168 / LMG 8142 / SP-6) (Leptothrix discophora (strain SP-6)): dapF (B1Y6S6)
- Ligilactobacillus salivarius (strain UCC118) (Lactobacillus salivarius): dapF (Q1WTU5)
- Listeria innocua serovar 6a (strain ATCC BAA-680 / CLIP 11262): dapF (Q929Z7)
- Listeria monocytogenes serotype 4a (strain HCC23): dapF (B8DBR3)
- Listeria monocytogenes serotype 4b (strain CLIP80459): dapF (C1KWW2)
- Listeria monocytogenes serotype 4b (strain F2365): dapF (Q71Y02)
- Listeria monocytogenes serovar 1/2a (strain ATCC BAA-679 / EGD-e): dapF (Q8Y5N9)
- Listeria welshimeri serovar 6b (strain ATCC 35897 / DSM 20650 / CCUG 15529 / CIP 8149 / NCTC 11857 / SLCC 5334 / V8): dapF (A0AKC4)
- Magnetococcus marinus (strain ATCC BAA-1437 / JCM 17883 / MC-1): dapF (A0LE31)
- Mannheimia succiniciproducens (strain KCTC 0769BP / MBEL55E): dapF (Q65RL9)
- Mesorhizobium japonicum (strain LMG 29417 / CECT 9101 / MAFF 303099) (Mesorhizobium loti (strain MAFF 303099)): dapF (Q98EB6)
- Methanocaldococcus jannaschii (strain ATCC 43067 / DSM 2661 / JAL-1 / JCM 10045 / NBRC 100440) (Methanococcus jannaschii): dapF (Q58519)
- Methanocella arvoryzae (strain DSM 22066 / NBRC 105507 / MRE50): dapF (Q0W3B6)
- Methanococcus aeolicus (strain ATCC BAA-1280 / DSM 17508 / OCM 812 / Nankai-3): dapF (A6UTH4)
- Methanococcus maripaludis (strain C5 / ATCC BAA-1333): dapF (A4FXV0)
- Methanococcus maripaludis (strain C6 / ATCC BAA-1332): dapF (A9AB27)
- Methanococcus maripaludis (strain C7 / ATCC BAA-1331): dapF (A6VFK8)
- Methanococcus maripaludis (strain DSM 14266 / JCM 13030 / NBRC 101832 / S2 / LL): dapF (Q6LYS1)
- Methanopyrus kandleri (strain AV19 / DSM 6324 / JCM 9639 / NBRC 100938): dapF (Q8TY71)
- Methanothermobacter thermautotrophicus (strain ATCC 29096 / DSM 1053 / JCM 10044 / NBRC 100330 / Delta H) (Methanobacterium thermoautotrophicum): dapF (O27389)
- Methanothrix thermoacetophila (strain DSM 6194 / JCM 14653 / NBRC 101360 / PT) (Methanosaeta thermophila): dapF (A0B6C1)
- Methylibium petroleiphilum (strain ATCC BAA-1232 / LMG 22953 / PM1): dapF (A2SKV9)
- Methylobacterium nodulans (strain LMG 21967 / CNCM I-2342 / ORS 2060): dapF (B8I9H6)
- Methylobacterium sp. (strain 4-46): dapF (B0UCI8)
- Methylocella silvestris (strain DSM 15510 / CIP 108128 / LMG 27833 / NCIMB 13906 / BL2): dapF (B8EM14)
- Methylorubrum extorquens (strain CM4 / NCIMB 13688) (Methylobacterium extorquens): dapF (B7KQM2)
- Methylorubrum extorquens (strain PA1) (Methylobacterium extorquens): dapF (A9W6A5)
- Methylorubrum populi (strain ATCC BAA-705 / NCIMB 13946 / BJ001) (Methylobacterium populi): dapF (B1ZDT1)
- Microcystis aeruginosa (strain NIES-843 / IAM M-2473): dapF (B0JJ58)
- Moorella thermoacetica (strain ATCC 39073 / JCM 9320): dapF (Q2RK34)
- Mycobacterium avium (strain 104): dapF (A0QIQ8)
- Mycobacterium bovis (strain ATCC BAA-935 / AF2122/97): dapF (P63898)
- Mycobacterium bovis (strain BCG / Pasteur 1173P2): dapF (A1KM64)
- Mycobacterium bovis (strain BCG / Tokyo 172 / ATCC 35737 / TMC 1019): dapF (C1AFI5)
- Mycobacterium leprae (strain Br4923): dapF (B8ZQU1)
- Mycobacterium leprae (strain TN): dapF (P46814)
- Mycobacterium marinum (strain ATCC BAA-535 / M): dapF (B2HL16)
- Mycobacterium sp. (strain JLS): dapF (A3PYF9)
- Mycobacterium sp. (strain KMS): dapF (A1UEZ9)
- Mycobacterium tuberculosis (strain ATCC 25177 / H37Ra): dapF (A5U678)
- Mycobacterium tuberculosis (strain ATCC 25618 / H37Rv): dapF (P9WP19)
- Mycobacterium tuberculosis (strain CDC 1551 / Oshkosh): dapF (P9WP18)
- Mycobacterium ulcerans (strain Agy99): dapF (A0PT80)
- Mycobacteroides abscessus (strain ATCC 19977 / DSM 44196 / CCUG 20993 / CIP 104536 / JCM 13569 / NCTC 13031 / TMC 1543 / L948) (Mycobacterium abscessus): dapF (B1MD00)
- Mycolicibacterium gilvum (strain PYR-GCK) (Mycobacterium gilvum (strain PYR-GCK)): dapF (A4TCN3)
- Mycolicibacterium paratuberculosis (strain ATCC BAA-968 / K-10) (Mycobacterium paratuberculosis): dapF (Q73W21)
- Mycolicibacterium smegmatis (strain ATCC 700084 / mc(2)155) (Mycobacterium smegmatis): dapF (A0QVY0)
- Mycolicibacterium vanbaalenii (strain DSM 7251 / JCM 13017 / BCRC 16820 / KCTC 9966 / NRRL B-24157 / PYR-1) (Mycobacterium vanbaalenii): dapF (A1T7U8)
- Natranaerobius thermophilus (strain ATCC BAA-1301 / DSM 18059 / JW/NM-WN-LF): dapF (B2A663)
- Neisseria meningitidis serogroup A / serotype 4A (strain DSM 15465 / Z2491): dapF (Q9JV69)
- Neisseria meningitidis serogroup B (strain ATCC BAA-335 / MC58): dapF (Q9K060)
- Nitratiruptor sp. (strain SB155-2): dapF (A6Q160)
- Nitrobacter hamburgensis (strain DSM 10229 / NCIMB 13809 / X14): dapF (Q1QHJ3)
- Nitrosococcus oceani (strain ATCC 19707 / BCRC 17464 / JCM 30415 / NCIMB 11848 / C-107): dapF (Q3JEA2)
- Nitrosomonas europaea (strain ATCC 19718 / CIP 103999 / KCTC 2705 / NBRC 14298): dapF (Q82U84)
- Nitrosomonas eutropha (strain DSM 101675 / C91 / Nm57): dapF (Q0AIP0)
- Nitrosospira multiformis (strain ATCC 25196 / NCIMB 11849 / C 71): dapF (Q2Y5Z0)
- Nostoc punctiforme (strain ATCC 29133 / PCC 73102): dapF (B2J3A7)
- Nostoc sp. (strain PCC 7120 / SAG 25.82 / UTEX 2576): dapF1 (Q8YVD0), dapF2 (P54897)
- Oceanobacillus iheyensis (strain DSM 14371 / CIP 107618 / JCM 11309 / KCTC 3954 / HTE831): dapF (Q8ENX2)
- Oryza sativa subsp. indica (Rice): DAPF (A2ZLS4)
- Oryza sativa subsp. japonica (Rice): DAPF (Q2QNF7)
- Parabacteroides distasonis (strain ATCC 8503 / DSM 20701 / CIP 104284 / JCM 5825 / NCTC 11152): dapF (A6L8U3)
- Paraburkholderia phymatum (strain DSM 17167 / CIP 108236 / LMG 21445 / STM815) (Burkholderia phymatum): dapF (B2JJY4)
- Paraburkholderia phytofirmans (strain DSM 17436 / LMG 22146 / PsJN) (Burkholderia phytofirmans): dapF (B2T1P5)
- Paraburkholderia xenovorans (strain LB400): dapF (Q146W2)
- Paracidovorax citrulli (strain AAC00-1) (Acidovorax citrulli): dapF (A1TKA9)
- Pasteurella multocida (strain Pm70): dapF (P57962)
- Pectobacterium atrosepticum (strain SCRI 1043 / ATCC BAA-672) (Erwinia carotovora subsp. atroseptica): dapF (Q6CZG8)
- Pectobacterium carotovorum subsp. carotovorum (strain PC1): dapF (C6DHB7)
- Pelagibacter ubique (strain HTCC1062): dapF (Q4FP10)
- Pelotomaculum thermopropionicum (strain DSM 13744 / JCM 10971 / SI): dapF (A5D193)
- Phenylobacterium zucineum (strain HLK1): dapF (B4RCE2)
- Phocaeicola vulgatus (strain ATCC 8482 / DSM 1447 / JCM 5826 / CCUG 4940 / NBRC 14291 / NCTC 11154) (Bacteroides vulgatus): dapF (A6L7E5)
- Photobacterium profundum (strain SS9): dapF (Q6LLN5)
- Photorhabdus laumondii subsp. laumondii (strain DSM 15139 / CIP 105565 / TT01) (Photorhabdus luminescens subsp. laumondii): dapF (Q7MYN5)
- Picosynechococcus sp. (strain ATCC 27264 / PCC 7002 / PR-6) (Agmenellum quadruplicatum): dapF (B1XP39)
- Prochlorococcus marinus (strain MIT 9313): dapF (Q7V7M5)
- Prochlorococcus marinus (strain NATL1A): dapF (A2C243)
- Prochlorococcus marinus (strain NATL2A): dapF (Q46L14)
- Proteus mirabilis (strain HI4320): dapF (B4F1X7)
- Pseudoalteromonas atlantica (strain T6c / ATCC BAA-1087): dapF (Q15NG5)
- Pseudoalteromonas translucida (strain TAC 125): dapF (Q3IEW3)
- Pseudomonas aeruginosa (strain ATCC 15692 / DSM 22644 / CIP 104116 / JCM 14847 / LMG 12228 / 1C / PRS 101 / PAO1): dapF (Q51564)
- Pseudomonas aeruginosa (strain LESB58): dapF (B7V5G9)
- Pseudomonas aeruginosa (strain UCBPP-PA14): dapF (Q02E84)
- Pseudomonas entomophila (strain DSM 28517 / CCUG 61470 / CECT 7985 / L48): dapF (Q1I303)
- Pseudomonas fluorescens: dapF (O05322)
- Pseudomonas fluorescens (strain Pf0-1): dapF (Q3K4R8)
- Pseudomonas paraeruginosa (strain DSM 24068 / PA7) (Pseudomonas aeruginosa (strain PA7)): dapF (A6VE52)
- Pseudomonas putida (strain ATCC 47054 / DSM 6125 / CFBP 8728 / NCIMB 11950 / KT2440): dapF (Q88CF3)
- Pseudomonas putida (strain GB-1): dapF (B0KQ41)
- Pseudomonas putida (strain W619): dapF (B1J1W0)
- Pseudomonas savastanoi pv. phaseolicola (strain 1448A / Race 6) (Pseudomonas syringae pv. phaseolicola (strain 1448A / Race 6)): dapF (Q48C02)
- Pseudomonas syringae pv. syringae (strain B728a): dapF (Q500B6)
- Pseudomonas syringae pv. tomato (strain ATCC BAA-871 / DC3000): dapF (Q88B09)
- Psychrobacter arcticus (strain DSM 17307 / VKM B-2377 / 273-4): dapF (Q4FV85)
- Psychrobacter cryohalolentis (strain ATCC BAA-1226 / DSM 17306 / VKM B-2378 / K5): dapF (Q1QE99)
- Psychrobacter sp. (strain PRwf-1): dapF (A5WCB3)
- Psychromonas ingrahamii (strain DSM 17664 / CCUG 51855 / 37): dapF (A1SQZ9)
- Ralstonia nicotianae (strain ATCC BAA-1114 / GMI1000) (Ralstonia solanacearum): dapF (Q8Y344)
- Ralstonia pickettii (strain 12J): dapF (B2UD25)
- Rhizobium etli (strain ATCC 51251 / DSM 11541 / JCM 21823 / NBRC 15573 / CFN 42): dapF (Q2K386)
- Rhizobium leguminosarum bv. trifolii (strain WSM2304): dapF (B5ZTH4)
- Rhizobium meliloti (strain 1021) (Ensifer meliloti) (Sinorhizobium meliloti): dapF (Q92L46)
- Rhizobium rhizogenes (strain K84 / ATCC BAA-868) (Agrobacterium radiobacter): dapF (B9JCL3)
- Rhizorhabdus wittichii (strain DSM 6014 / CCUG 31198 / JCM 15750 / NBRC 105917 / EY 4224 / RW1) (Sphingomonas wittichii): dapF (A5VAG4)
- Rhodococcus erythropolis (strain PR4 / NBRC 100887): dapF (C0ZYN8)
- Rhodococcus jostii (strain RHA1): dapF (Q0S1N7)
- Rhodococcus opacus (strain B4): dapF (C1B393)
- Rhodopseudomonas palustris (strain ATCC BAA-98 / CGA009): dapF (Q6ND59)
- Rhodopseudomonas palustris (strain BisA53): dapF (Q07UV4)
- Rhodopseudomonas palustris (strain BisB18): dapF (Q21CU6)
- Rhodopseudomonas palustris (strain BisB5): dapF (Q13DT7)
- Rhodopseudomonas palustris (strain HaA2): dapF (Q2J390)
- Rhodopseudomonas palustris (strain TIE-1): dapF (B3Q862)
- Rhodospirillum centenum (strain ATCC 51521 / SW): dapF (B6IP82)
- Rickettsia africae (strain ESF-5): dapF (C3PNE1)
- Rickettsia akari (strain Hartford): dapF (A8GND7)
- Rickettsia bellii (strain OSU 85-389): dapF (A8GWH4)
- Rickettsia bellii (strain RML369-C): dapF (Q1RIT1)
- Rickettsia canadensis (strain McKiel): dapF (A8EZ08)
- Rickettsia conorii (strain ATCC VR-613 / Malish 7): dapF (Q92I41)
- Rickettsia felis (strain ATCC VR-1525 / URRWXCal2) (Rickettsia azadi): dapF (Q4ULS7)
- Rickettsia massiliae (strain Mtu5): dapF (A8F1I9)
- Rickettsia peacockii (strain Rustic): dapF (C4K2A3)
- Rickettsia prowazekii (strain Madrid E): dapF (Q9ZDB7)
- Rickettsia rickettsii (strain Iowa): dapF (B0BXH3)
- Rickettsia rickettsii (strain Sheila Smith): dapF (A8GS10)
- Rickettsia typhi (strain ATCC VR-144 / Wilmington): dapF (Q68WW4)
- Rippkaea orientalis (strain PCC 8801 / RF-1) (Cyanothece sp. (strain PCC 8801)): dapF (B7K1E7)
- Ruthia magnifica subsp. Calyptogena magnifica: dapF (A1AWJ5)
- Saccharophagus degradans (strain 2-40 / ATCC 43961 / DSM 17024): dapF (Q21P78)
- Salmonella agona (strain SL483): dapF (B5EZS3)
- Salmonella dublin (strain CT_02021853): dapF (B5FNU5)
- Salmonella heidelberg (strain SL476): dapF (B4TB37)
- Salmonella newport (strain SL254): dapF (B4SZ51)
- Salmonella paratyphi A (strain AKU_12601): dapF (B5BIV6)
- Salmonella paratyphi A (strain ATCC 9150 / SARB42): dapF (Q5PKM6)
- Salmonella paratyphi B (strain ATCC BAA-1250 / SPB7): dapF (A9MY70)
- Salmonella schwarzengrund (strain CVM19633): dapF (B4TNV9)
- Salmonella typhi: dapF (P0A1F3)
- Salmonella typhimurium (strain LT2 / SGSC1412 / ATCC 700720): dapF (P0A1F2)
- Serratia proteamaculans (strain 568): dapF (A8G852)
- Shewanella amazonensis (strain ATCC BAA-1098 / SB2B): dapF (A1SAP5)
- Shewanella baltica (strain OS155 / ATCC BAA-1091): dapF (A3D9Q0)
- Shewanella baltica (strain OS185): dapF (A6WTF5)
- Shewanella baltica (strain OS195): dapF (A9L5F5)
- Shewanella baltica (strain OS223): dapF (B8E690)
- Shewanella denitrificans (strain OS217 / ATCC BAA-1090 / DSM 15013): dapF (Q12S90)
- Shewanella frigidimarina (strain NCIMB 400): dapF (Q088K8)
- Shewanella loihica (strain ATCC BAA-1088 / PV-4): dapF (A3Q9P7)
- Shewanella oneidensis (strain ATCC 700550 / JCM 31522 / CIP 106686 / LMG 19005 / NCIMB 14063 / MR-1): dapF (Q8E9H5)
- Shewanella putrefaciens (strain CN-32 / ATCC BAA-453): dapF (A4YBF7)
- Shewanella sediminis (strain HAW-EB3): dapF (A8G0W0)
- Shewanella sp. (strain ANA-3): dapF (A0KS65)
- Shewanella sp. (strain MR-4): dapF (Q0HN95)
- Shewanella sp. (strain MR-7): dapF (Q0HQJ2)
- Shewanella sp. (strain W3-18-1): dapF (A1RPD2)
- Shewanella woodyi (strain ATCC 51908 / MS32): dapF (B1KQD0)
- Shigella boydii serotype 18 (strain CDC 3083-94 / BS512): dapF (B2TUW5)
- Shigella flexneri serotype 5b (strain 8401): dapF (Q0SZ00)
- Sodalis glossinidius (strain morsitans): dapF (Q2NQF4)
- Sphingopyxis alaskensis (strain DSM 13593 / LMG 18877 / RB2256) (Sphingomonas alaskensis): dapF (Q1GPI7)
- Streptomyces coelicolor (strain ATCC BAA-471 / A3(2) / M145): dapF (O69969)
- Stutzerimonas stutzeri (strain A1501) (Pseudomonas stutzeri): dapF (A4VGW5)
- Synechococcus elongatus (strain ATCC 33912 / PCC 7942 / FACHB-805) (Anacystis nidulans R2): dapF (Q31LW2)
- Synechococcus sp. (strain ATCC 27144 / PCC 6301 / SAUG 1402/1) (Anacystis nidulans): dapF (Q5N013)
- Synechococcus sp. (strain JA-2-3B'a(2-13)) (Cyanobacteria bacterium Yellowstone B-Prime): dapF (Q2JLR0)
- Synechococcus sp. (strain JA-3-3Ab) (Cyanobacteria bacterium Yellowstone A-Prime): dapF (Q2JUV6)
- Synechocystis sp. (strain ATCC 27184 / PCC 6803 / Kazusa): dapF (P74667)
- Teredinibacter turnerae (strain ATCC 39867 / T7901): dapF (C5BUL6)
- Thermobifida fusca (strain YX): dapF (Q47RR3)
- Thermosynechococcus vestitus (strain NIES-2133 / IAM M-273 / BP-1): dapF (Q8DGM2)
- Thermotoga maritima (strain ATCC 43589 / DSM 3109 / JCM 10099 / NBRC 100826 / MSB8): dapF (Q9X1L0)
- Thioalkalivibrio sulfidiphilus (strain HL-EbGR7): dapF (B8GT89)
- Tolumonas auensis (strain DSM 9187 / NBRC 110442 / TA 4): dapF (C4LDU8)
- Trichodesmium erythraeum (strain IMS101): dapF (Q116P1)
- Variovorax paradoxus (strain S110): dapF (C5CND4)
- Vesicomyosocius okutanii subsp. Calyptogena okutanii (strain HA): dapF (A5CWN5)
- Vibrio atlanticus (strain LGP32) (Vibrio splendidus (strain Mel32)): dapF (B7VMD4)
- Vibrio campbellii (strain ATCC BAA-1116): dapF (A7N0W0)
- Vibrio cholerae serotype O1 (strain ATCC 39315 / El Tor Inaba N16961): dapF (Q9KVL6)
- Vibrio cholerae serotype O1 (strain ATCC 39541 / Classical Ogawa 395 / O395): dapF (A5F4I6)
- Vibrio parahaemolyticus serotype O3:K6 (strain RIMD 2210633): dapF (Q87KJ4)
- Vibrio vulnificus (strain CMCP6): dapF (Q8DD81)
- Vibrio vulnificus (strain YJ016): dapF (Q7MQC1)
- Wigglesworthia glossinidia brevipalpis: dapF (Q8D2T4)
- Wolbachia sp. subsp. Brugia malayi (strain TRS): dapF (Q5GSB8)
- Wolbachia sp. subsp. Drosophila simulans (strain wRi): dapF (C0R4N2)
- Xanthomonas campestris pv. campestris (strain 8004): dapF (Q4UYY2)
- Xanthomonas campestris pv. campestris (strain ATCC 33913 / DSM 3586 / NCPPB 528 / LMG 568 / P 25): dapF (Q8P548)
- Xanthomonas campestris pv. campestris (strain B100): dapF (B0RNK1)
- Xanthomonas citri pv. citri (strain 306): dapF (Q8PPQ1)
- Xanthomonas euvesicatoria pv. vesicatoria (strain 85-10) (Xanthomonas campestris pv. vesicatoria): dapF (Q3BXU3)
- Xanthomonas oryzae pv. oryzae (strain MAFF 311018): dapF (Q2NYV5)
- Xylella fastidiosa (strain 9a5c): dapF (Q9PD98)
- Xylella fastidiosa (strain M12): dapF (B0U6U5)
- Xylella fastidiosa (strain M23): dapF (B2IA16)
- Xylella fastidiosa (strain Temecula1 / ATCC 700964): dapF (Q87DI4)
- Yersinia enterocolitica serotype O:8 / biotype 1B (strain NCTC 13174 / 8081): dapF (A1JI90)
- Yersinia pestis: dapF (P46357)
- Yersinia pestis (strain Pestoides F): dapF (A4TRA3)
- Yersinia pestis bv. Antiqua (strain Angola): dapF (A9R8K5)
- Yersinia pestis bv. Antiqua (strain Antiqua): dapF (Q1CBM6)
- Yersinia pestis bv. Antiqua (strain Nepal516): dapF (Q1CNH8)
- Yersinia pseudotuberculosis serotype I (strain IP32953): dapF (Q66FZ5)
- Yersinia pseudotuberculosis serotype IB (strain PB1/+): dapF (B2K072)
- Yersinia pseudotuberculosis serotype O:1b (strain IP 31758): dapF (A7FD74)
- Yersinia pseudotuberculosis serotype O:3 (strain YPIII): dapF (B1JPE1)
- Zymomonas mobilis subsp. mobilis (strain ATCC 31821 / ZM4 / CP4): dapF (Q5NNL4)

This is EC 5.1.1.7, diaminopimelate epimerase.
Class: Isomerases (EC 5.-.-.-) > Racemases and epimerases (EC 5.1.-.-) > Acting on amino acids and derivatives (EC 5.1.1.-)
